eicosenoic acid
Sus scrofa, Comparative Toxicogenomics Database, MeSH C572289

Effects on cell and tissue processes:
- [Bungarotoxins affects metabolic process] which results in increased abundance of eicosenoic acid, in Serum (PMID 34343594)
